A compound

Properties:
* Formula: C6H8N2O
* Exact mass: 124.0637
* Mol weight: 124.1405

Name of this compound: 1-(1-Oxopropyl)-1H-imidazole
KEGG compound C03007
Also called: N-Propanoylimidazole; N-Propionylimidazole

Cross-references:
* CAS: 4122-52-5
* PubChem: 5915
* ChEBI: 27449
* NIKKAJI: J224.932D
